salvigenin + 2 reduced [2Fe-2S]-[ferredoxin] + O2 + 2 H(+) = 8-hydroxysalvigenin + 2 oxidized [2Fe-2S]-[ferredoxin] + H2O
Rhea reaction RHEA:73455

Left side:
- salvigenin: CHEBI:192703; formula C18H16O6, charge 0; SMILES COc1ccc(-c2cc(=O)c3c(O)c(OC)c(OC)cc3o2)cc1
- O2 [dioxygen]: CHEBI:15379; formula O2, charge 0; SMILES O=O
- 2 x reduced [2Fe-2S]-[ferredoxin]: GENERIC:10001; reactive part [2Fe-2S](1+) (CHEBI:33738)
- 2 x H(+) [hydron]: CHEBI:15378; formula H, charge 1; SMILES [H+]
Right side:
- 8-hydroxysalvigenin: CHEBI:192704; formula C18H16O7, charge 0; SMILES COc1ccc(-c2cc(=O)c3c(O)c(OC)c(OC)c(O)c3o2)cc1
- H2O [water]: CHEBI:15377; formula H2O, charge 0; SMILES O
- 2 x oxidized [2Fe-2S]-[ferredoxin]: GENERIC:10000; reactive part [2Fe-2S](2+) (CHEBI:33737)
Reaction SMILES (left to right): COC1=CC=C(C2=CC(=O)C3=C(C=C(OC)C(OC)=C3O)O2)C=C1.S1[Fe]S[Fe+]1.S1[Fe]S[Fe+]1.O=O.[H+].[H+]>>COC1=CC=C(C2=CC(=O)C3=C(O2)C(O)=C(OC)C(OC)=C3O)C=C1.S1[Fe+]S[Fe+]1.S1[Fe+]S[Fe+]1.[H]O[H]
Status: approved, chemically balanced.
Cross-references: MetaCyc RXN-14657

Enzymes curated in Swiss-Prot (2 proteins, 1 organisms):
- Ocimum basilicum (Sweet basil): F8H-2, Flavonoid 8-hydroxylase 2, chloroplastic (A0A076FF10; physiological direction left-to-right; experimental; PMID:25139498); F8H-1, Flavonoid 8-hydroxylase 1, chloroplastic (A0A076FFM5; physiological direction left-to-right; experimental; PMID:25139498)

Literature: PMID:25139498
